# serine/threonine-protein kinase MRCK
KEGG ortholog K16307
Symbol: CDC42BP
EC: 2.7.11.1

[Diseases]
  Chilton-Okur-Chung neurodevelopmental syndrome (H02666)

[Functional classification]
  KEGG Orthology (KO) > Brite Hierarchies > Protein families: metabolism > Protein kinases
  Enzymes > 2. Transferases > 2.7  Transferring phosphorus-containing groups > 2.7.11  Protein-serine/threonine kinases > 2.7.11.1  non-specific serine/threonine protein kinase
  Protein kinases > Serine/threonine kinases: AGC group > DMPK family [OT]

[Genes in model organisms]
  Homo sapiens (human): CDC42BPG, CDC42BPA, CDC42BPB
  Mus musculus (house mouse): Cdc42bpb, Cdc42bpa, Cdc42bpg
  Drosophila melanogaster (fruit fly): gek
  Caenorhabditis elegans (nematode): mrck-1
  Rattus norvegicus (rat): Cdc42bpb, Cdc42bpa, Cdc42bpg
  Danio rerio (zebrafish): cdc42bpab, cdc42bpb, cdc42bpaa

[References]
  Wilkinson S et al. Cdc42-MRCK and Rho-ROCK signalling cooperate in myosin phosphorylation and cell invasion. Nat Cell Biol 7:255-61 (2005) doi:10.1038/ncb1230
